Reaction: D-Glucose + Oxidized 2,2'-azino-bis(3-ethylbenzthiazoline-6-sulfonic acid) <-> 2-Dehydro-D-glucose + 2,2'-Azino-bis(3-ethylbenzthiazoline-6-sulfonic acid) (SABIO-RK)

Trametes ochracea: pyranose oxidase (EC 1.1.3.10), p2o (Q7ZA32). Source: Purification and characterization of pyranose oxidase from the white rot fungus Trametes multicolor (PMID 11472941).
  D-Glucose + Oxidized 2,2'-azino-bis(3-ethylbenzthiazoline-6-sulfonic acid) => 2-Dehydro-D-glucose + 2,2'-Azino-bis(3-ethylbenzthiazoline-6-sulfonic acid); tissue mycelium; rate law Michaelis-Menten; recombinant; pH 6.5, 30 °C; Km(Oxidized 2,2'-azino-bis(3-ethylbenzthiazoline-6-sulfonic acid)) 7e-05 M, kcat/Km(Oxidized 2,2'-azino-bis(3-ethylbenzthiazoline-6-sulfonic acid)) 3.1e+05 M^-1 s^-1, Vmax 8e-05 mol s^-1 g^-1, concentration(D-Glucose) 0.1 M, kcat 21 s^-1